A mathematical model

Component interface
  values: E11 = 0 strain, E22 = 0 strain, E33 = 0 strain, E12 = 0 strain, E13 = 0 strain, E23 = 0 strain, C1 = 0 stress, C2 = 0, C3 = 0, C4 = 0
Component equations
  Tdev11 = temp * C2 * E11
  Tdev22 = temp * C3 * E22
  Tdev33 = temp * C3 * E33
  Tdev12 = temp * C4 * E12
  Tdev13 = temp * C4 * E13
  Tdev23 = temp * C3 * E23
  temp = 2 * C1 * exp(C2 * E11 * E11 + C3 * (E22 * E22 + E33 * E33 + 2 * E23 * E23) + 2 * C4 * (E12 * E12 + E13 * E13))

This is TransverselyIsotropic (CellML model, repository jennyhelyanwe/OpenCMISSPractice_Old).

Publication: PMID pubmed_id

This is a CellML version of the Transversely Isotropic constitutive material law, defining the relation between the eight independent strain components and the stress components. It is assumed that the strain components will be controlled externally by the application using this CellML model.
We'll use this component as the "interface" to the model, all other components are hidden via encapsulation in this component.
In this simple model we only have one component, which holds the six equations.